Thr_leader regulon
Vibrio splendidus LGP32, RegPrecise 3

Biological process: Threonine biosynthesis
Regulator family: RF00506
Regulog: Thr_leader - Vibrionales
Regulator type: RNA regulatory element
Size: 3 genes in 1 operons
Method: comparative genomics reconstruction; positions are relative to the first gene's start codon

Regulated operons:
- thrA-thrB-thrC. Element: CCACCTAGTAATGAC... at -147 (score 67.9). Genes: thrA (VS_0483): Aspartokinase (EC 2.7.2.4) / Homoserine dehydrogenase (EC 1.1.1.3); thrB (VS_0484): Homoserine kinase (EC 2.7.1.39); thrC (VS_0485): Threonine synthase (EC 4.2.3.1).
